Outer capsid protein VP4 (UniProt Q98637, HMDBP14430); also called Hemagglutinin

Organism: Canine rotavirus CU-1
Specific function: Spike-forming protein that mediates virion attachment to the host epithelial cell receptors and plays a major role in cell penetration, determination of host range restriction and virulence. Rotavirus attachment and entry into the host cell probably involves multiple sequential contacts between the outer capsid proteins VP4 and VP7, and the cell receptors. It is subsequently lost, together with VP7, following virus entry into the host cell. Following entry into the host cell, low intracellular or intravesicular Ca(2+) concentration probably causes the calcium-stabilized VP7 trimers to dissociate from the virion. This step is probably necessary for the membrane-disrupting entry step and the release of VP4, which is locked onto the virion by VP7. During the virus exit from the host cell, VP4 seems to be required to target the newly formed virions to the host cell lipid rafts.Forms the spike 'foot' and 'body' and acts as a membrane permeabilization protein that mediates release of viral particles from endosomal compartments into the cytoplasm. During entry, the part of VP5* that protrudes from the virus folds back on itself and reorganizes from a local dimer to a trimer. This reorganization may be linked to membrane penetration by exposing VP5* hydrophobic region. In integrin-dependent strains, VP5* targets the integrin heterodimer ITGA2/ITGB1 for cell attachment.Forms the head of the spikes and mediates the recognition of specific host cell surface glycans. It is the viral hemagglutinin and an important target of neutralizing antibodies. In sialic acid-dependent strains, VP8* binds to host cell sialic acid, most probably a ganglioside, providing the initial contact. In some other strains, VP8* mediates the attachment to histo-blood group antigens (HBGAs) for viral entry.
Domains: Rota_VP4_MID (PF17477), VP4_helical (PF17478), VP4_haemagglut (PF00426)

Gene Ontology
Biological process: viral entry via permeabilization of inner membrane; permeabilization of host organelle membrane involved in viral entry into host cell; virion attachment to host cell
Cellular component: host cytoskeleton; host cell rough endoplasmic reticulum; host cell endoplasmic reticulum-Golgi intermediate compartment; viral outer capsid; host cell plasma membrane; membrane

References
PMID 16575520, PMID 11907248, PMID 8277285, PMID 8178429